Mitoxantrone
Rattus norvegicus, Comparative Toxicogenomics Database, MeSH D008942

Mitoxantrone results in increased expression of mRNA:
- Bcat1, Fhl1, Lmcd1, Rnd1, Serpine1, Spp1, Tgfb2, Timp1 (PMID 23558518)

Mitoxantrone results in increased expression of protein:
- Fabp3 (PMID 22878004)
- H2ax (PMID 29913208)

Mitoxantrone results in increased phosphorylation of protein:
- Atm (PMID 29913208)

Mitoxantrone results in decreased activity of protein:
- Cat (PMID 29913208)

Interactions in context:
- [Poly(ADP-ribose) Polymerase Inhibitors co-treated with Mitoxantrone] results in increased phosphorylation of ATM protein (PMID 29913208)
- Poly(ADP-ribose) Polymerase Inhibitors affects the reaction [Mitoxantrone results in increased expression of H2AX protein] (PMID 29913208)

Effects on cell and tissue processes:
- Mitoxantrone results in increased apoptotic process, in Heart, Myoblasts, Cell Line (PMID 29913208)
- Poly(ADP-ribose) Polymerase Inhibitors promotes the reaction [Mitoxantrone results in increased apoptotic process], in Heart, Myoblasts, Cell Line (PMID 29913208)
- Mitoxantrone results in decreased ATP biosynthetic process, in Heart, Myoblasts, Cell Line (PMID 29913208)
- Mitoxantrone results in decreased cell growth, in Heart, Myoblasts, Cell Line (PMID 29913208)
- Poly(ADP-ribose) Polymerase Inhibitors promotes the reaction [Mitoxantrone results in decreased cell growth], in Heart, Myoblasts, Cell Line (PMID 29913208)
- Mitoxantrone results in decreased cell population proliferation, in Liver, Cell Line, Tumor (PMID 2337411)
- Mitoxantrone results in increased cellular response to DNA damage stimulus, in Heart, Myoblasts, Cell Line (PMID 29913208)
- Poly(ADP-ribose) Polymerase Inhibitors affects the reaction [Mitoxantrone results in increased cellular response to DNA damage stimulus], in Heart, Myoblasts, Cell Line (PMID 29913208)
- Mitoxantrone results in increased DNA catabolic process, in Liver, Cell Line, Tumor (PMID 2337411)
- 1-Methyl-3-isobutylxanthine inhibits the reaction [Mitoxantrone results in increased histamine secretion mediated by immunoglobulin], in Peritoneal Cavity, Mast Cells (PMID 8689388)
- 1-Methyl-3-isobutylxanthine inhibits the reaction [Mitoxantrone results in increased histamine secretion mediated by immunoglobulin], in Pleural Cavity, Mast Cells (PMID 8689388)
- Mitoxantrone results in increased histamine secretion mediated by immunoglobulin, in Peritoneal Cavity, Mast Cells (PMID 8689388)
- Mitoxantrone results in increased histamine secretion mediated by immunoglobulin, in Pleural Cavity, Mast Cells (PMID 8689388)
- Tetradecanoylphorbol Acetate promotes the reaction [Mitoxantrone results in increased histamine secretion mediated by immunoglobulin], in Peritoneal Cavity, Mast Cells (PMID 8689388)
- Tetradecanoylphorbol Acetate promotes the reaction [Mitoxantrone results in increased histamine secretion mediated by immunoglobulin], in Pleural Cavity, Mast Cells (PMID 8689388)
- Theophylline inhibits the reaction [Mitoxantrone results in increased histamine secretion mediated by immunoglobulin], in Peritoneal Cavity, Mast Cells (PMID 8689388)
- Theophylline inhibits the reaction [Mitoxantrone results in increased histamine secretion mediated by immunoglobulin], in Pleural Cavity, Mast Cells (PMID 8689388)
- Mitoxantrone results in increased reactive oxygen species biosynthetic process, in Heart, Myoblasts, Cell Line (PMID 29913208)
- Poly(ADP-ribose) Polymerase Inhibitors inhibits the reaction [Mitoxantrone results in increased reactive oxygen species biosynthetic process], in Heart, Myoblasts, Cell Line (PMID 29913208)
- Mitoxantrone affects regulation of mitochondrial membrane potential, in Heart, Myoblasts, Cell Line (PMID 29913208)
- Mitoxantrone results in decreased superoxide dismutase activity, in Heart, Myoblasts, Cell Line (PMID 29913208)
- Poly(ADP-ribose) Polymerase Inhibitors inhibits the reaction [Mitoxantrone results in decreased superoxide dismutase activity], in Heart, Myoblasts, Cell Line (PMID 29913208)
